L-alpha-D-Hep-(1->3)-L-alpha-D-Hep-(1->5)-[alpha-Kdo-(2->4)]-alpha-Kdo-(2->6)-lipid A (cpd40103) in ModelSEED biochemistry

formula C124H220N2O51P2, charge -6; SMILES CCCCCCCCCCCCCC(=O)O[C@H](CCCCCCCCCCC)CC(=O)O[C@@H]1[C@@H](NC(=O)C[C@@H](CCCCCCCCCCC)OC(=O)CCCCCCCCCCC)[C@H](OC[C@H]2O[C@H](OP(=O)([O-])[O-])[C@H](NC(=O)C[C@H](O)CCCCCCCCCCC)[C@@H](OC(=O)C[C@H](O)CCCCCCCCCCC)[C@@H]2O)O[C@H](CO[C@]2(C(=O)[O-])C[C@@H](O[C@]3(C(=O)[O-])C[C@@H](O)[C@@H](O)[C@@H]([C@H](O)CO)O3)[C@@H](O[C@H]3O[C@H]([C@@H](O)CO)[C@@H](O)[C@H](O[C@H]4O[C@H]([C@@H](O)CO)[C@@H](O)[C@H](O)[C@@H]4O)[C@@H]3O)[C@@H]([C@H](O)CO)O2)[C@H]1OP(=O)([O-])[O-]; InChIKey HHPCMWTVGVTYIC-CFEULOSXSA-H

Synonyms: (heptosyl)2-(KDO)2-lipid A hexaanion; L-alpha-D-Hep-(1->3)-L-alpha-D-Hep-(1->5)-[alpha-Kdo-(2->4)]-alpha-Kdo-(2->6)-lipid A (E. coli); L-alpha-D-Hep-(1->3)-L-alpha-D-Hep-(1->5)-[alpha-Kdo-(2->4)]-alpha-Kdo-(2->6)-lipid A hexaanion; L-alpha-D-Hep-(1->3)-L-alpha-D-Hep-(1->5)-[alpha-Kdo-(2->4)]-alpha-Kdo-(2->6)-lipid A(6-)

ChEBI 61507

Formed in:
- ADP-L-glycero-D-manno-heptose + heptosyl-kdo2-lipidA => ADP + H+ + L-alpha-D-Hep-(1->3)-L-alpha-D-Hep-(1->5)-[alpha-Kdo-(2->4)]-alpha-Kdo-(2->6)-lipid A (rxn49829)
Consumed in:
- UDP-glucose + L-alpha-D-Hep-(1->3)-L-alpha-D-Hep-(1->5)-[alpha-Kdo-(2->4)]-alpha-Kdo-(2->6)-lipid A => UDP + H+ + alpha-D-Glc-(1->3)-L-alpha-D-Hep-(1->3)-L-alpha-D-Hep-(1->5)-[alpha-Kdo-(2->4)]-alpha-Kdo-(2->6)-lipid A (rxn49916)